Organism: Paracoccus denitrificans (strain Pd 1222)

Sub-pathway: lipid IV(A) from (3R)-3-hydroxytetradecanoyl-[acyl-carrier-protein] and UDP-N-acetyl-alpha-D-glucosamine
Step 1 of 6: Acyl-[acyl-carrier-protein]--UDP-N-acetylglucosamine O-acyltransferase, gene lpxA (Pden_3907), UniProt A1B8X9, EC 2.3.1.129
  a (3R)-hydroxyacyl-[ACP] + UDP-N-acetyl-alpha-D-glucosamine = a UDP-3-O-[(3R)-3-hydroxyacyl]-N-acetyl-alpha-D-glucosamine + holo-[ACP] [RHEA:67812]
  Location: Cytoplasm
  Function: Involved in the biosynthesis of lipid A, a phosphorylated glycolipid that anchors the lipopolysaccharide to the outer membrane of the cell.
  Evidence for the pathway: by sequence model
Step 6 of 6: Tetraacyldisaccharide 4'-kinase, gene lpxK (Pden_2094), UniProt A1B3U2, EC 2.7.1.130
  a lipid A disaccharide + ATP = a lipid IVA + ADP + H(+) [RHEA:67840]
  Function: Transfers the gamma-phosphate of ATP to the 4'-position of a tetraacyldisaccharide 1-phosphate intermediate (termed DS-1-P) to form tetraacyldisaccharide 1,4'-bis-phosphate (lipid IVA).
  Evidence for the pathway: by sequence model

Pathway: lipid IV(A) biosynthesis (glycolipid biosynthesis) in Paracoccus denitrificans (strain Pd 1222).
